Casr (MGI:MGI:1351351)
GO-CAM causal activity model. Organism: Mus musculus.

Annotated activities:
- Casr acts causally upstream of or within regulation of calcium ion transport [direct assay: PMID 17823248]
- Casr acts causally upstream of or within positive regulation of ATP-dependent activity [mutant phenotype: PMID 17823248]
- Casr acts causally upstream of or within positive regulation of gene expression [direct assay: PMID 18794335]